Curated chemical-gene interactions, Comparative Toxicogenomics Database
Organism: Cavia

Interactions in context:
- the compound inhibits the reaction [CALCA protein results in increased expression of TACR1 mRNA] (PMID 16777450)
- the compound inhibits the reaction [CALCA protein results in increased expression of TACR1 protein] (PMID 16777450)

Compound: W 7 (MeSH C017967)
